Target: PLCE1
Organism: Homo sapiens
Identifier: Q9P212
Protein name: 1-phosphatidylinositol 4,5-bisphosphate phosphodiesterase epsilon-1

Regulation collected from pathway and interaction resources:
- HRAS (GTPase HRas) activates PLCE1 [HINT, HPRD, InnateDB, KEGG, NetPath, SPIKE; PMID 11022048, 16483931, 11179219]
- RAP1A (Ras-related protein Rap-1A) activates PLCE1 [InnateDB, KEGG, NetPath, SIGNOR; PMID 11022048, 12444546, 21478675]
- CXCL1 (Growth-regulated alpha protein) activates PLCE1 [SIGNOR; PMID 17251915]
- GNAQ (Guanine nucleotide-binding protein G(q) subunit alpha) activates PLCE1 [SIGNOR; PMID 17251915]
- GNG12 (Guanine nucleotide-binding protein G(I)/G(S)/G(O) subunit gamma-12) activates PLCE1 [SIGNOR; PMID 17251915]
- KIT (Mast/stem cell growth factor receptor Kit) acts on PLCE1 [CancerCellMap, Cui2007, HPRD, InnateDB, PhosphoPoint, Wang; PMID 12878163]
- NRAS (GTPase NRas) activates PLCE1 [HPRD, KEGG, SPIKE; PMID 16169070]
- Signalling regulators without a cited paper, each activates PLCE1: RAP2B [Wang]; RHOA [KEGG, Wang]; RRAS, RRAS2, TERF2IP [KEGG]
- AR (Androgen receptor) regulates transcription of PLCE1 [HTRIdb; PMID 20610535]
- FOXP3 (Forkhead box protein P3) regulates transcription of PLCE1 [HTRIdb; PMID 20554955]
- Transcription factors without a cited paper, each represses transcription of PLCE1: NR2E1 [TFe, DoRothEA confidence A]
- Binding partners, no direction known: ITPR1 [KEGG, Wang]; PRKCA [KEGG, Wang]; SIAH2 [NetPath, SPIKE; PMID 17998205]

Intercellular roles and location: intracellular, plasma membrane, receptor
SIGNOR pathways: GLP-1 and GIP receptor signaling in PDAC; Oxytocin signaling
NetPath pathways: Epidermal growth factor receptor (EGFR)